Automatic matches of the figure's words to Homo sapiens gene names (unchecked): CD44, PIEZO1, AMOT, SMAD4, NF2, PDK1, CFL1, MTOR, SMAD2, SRC, RHO, MST1, SAV1, GSK3B, APC

Caption: The aberrant tumorigenic ECM modulates several intracellular signaling pathways involved in tumor development and progression. A) The cell membrane is the main hub that conveys changes occurring at the ECM level into the cell; receptors on the cell membrane such as integrins, hyaluronan receptor (CD44), G protein‐coupled receptor (e.g., Frizzled receptor), and TGF‐β receptor play a major role in the mechanosignaling cascade. B) Importantly, the ECM directly interacts with these receptors and promotes the retention of secreted soluble factors (e.g., Wnt and TGF‐βB) at the TME, which can consequently be activated during disease development and fuel tumor progression by initiating a signaling cascade that can inhibit growth suppressors and pro‐apoptotic proteins (e.g., via FAK‐Src signaling), promote cell proliferation and differentiation (e.g., via Wnt/β‐catenin pathway), and enhance migration and invasiveness through EMT (e.g., via TGF‐β pathway).[ 1 ] C) ECM stiffness also regulates the activity of Piezo1 ion channel, leading to the influx of Ca2+ ions and subsequent activation of downstream signaling pathways that modulate cell behavior. Mechanical cues also control the activity of angiomotin (AMOT) proteins and neurofibromin 2 (NF2, also known as Moesin‐Ezrin‐Radixin‐Like (MERLIN) tumor suppressor), which are negative regulators of yes‐associated protein (YAP). Following increased ECM stiffness, the assembly of actin results in the sequestration of AMOT, which prevents its interaction with NF2. This leads to the inhibition of the Hippo signaling pathway, resulting in the shuttling of YAP to the nucleus, where it promotes the transcription of genes encoding proteins that participate in focal adhesion assembly,[ 44 ] immune evasion,[ 45 ] resistance to therapy,[ 46 ] and ECM remodeling
Paper: Unraveling the Role of the Tumor Extracellular Matrix to Inform Nanoparticle Design for Nanomedicine. Marco Cassani, et al. Adv Sci (Weinh). 2025 Jan;12(2). PMC11727388, F4
Pathway figure: Aberrant tumorigenic ECM modulates several intracellular signaling pathways involved in tumor development and progression
